Organism: Mammalia
Source: CORUM
Purification: pull down
Reference: PMID 27259994

Subunits (3):
- Stk11: Serine/threonine-protein kinase STK11
- HERC2: E3 ubiquitin-protein ligase HERC2
- SIRT1: NAD-dependent protein deacetylase sirtuin-1

Complex: SIRT1-HERC2-LKB1 complex
Functions: regulation of blood vessel remodeling
